colibactin biosynthesis nonribosomal peptide synthase
KEGG ortholog K26572
Symbol: clbN

[Pathways]
Nonribosomal peptide structures (map01054)

[Functional classification]
KEGG Orthology (KO) > Brite Hierarchies > Protein families: metabolism > Polyketide biosynthesis proteins
Polyketide biosynthesis proteins > Polyketide synthase (PKS) > PKS-NRPS hybrid > Bacterial type (modular) > Colibactin synthetase

[Cross-references]
COG: COG1020

[References]
Nougayrede JP et al. Escherichia coli induces DNA double-strand breaks in eukaryotic cells. Science 313:848-51 (2006) doi:10.1126/science.1127059
Tang JW et al. Biosynthesis and bioactivities of microbial genotoxin colibactins. Nat Prod Rep 39:991-1014 (2022) doi:10.1039/d1np00050k
